prefoldin complex
Organism: Saccharomyces cerevisiae S288C
Source: CYC2008 curated catalogue

Subunits:
GIM3
GIM4
GIM5
PAC10
PFD1
YKE2

Method: Affinity Capture-Western
References: PMID 9463374